Reaction: FMNH2 (MNXM1107623) + 2 Ferrioxamine-B-fe (MNXM146391) = FMN (MNXM1364147) + 2 Fe(2+) (MNXM1370983) + 2 Ferrioxamine-B (MNXM146390)
Not balanced or not checked.

The same reaction in each source database:
- BiGG: 2 Fe2+ mitochondria + FMN C17H19N4O9P + 2 H+ + 2 Ferrioxamine-B = Reduced FMN + 2 Ferrioxamine-B-fe

Names: Ferrioxamine Fe III reduction and offloading

Source identifiers: BiGG FEROXBFER2
MetaNetX MNXR143105
